MNXR184476: ent-isokaurene C2/C3-hydroxylase

Reaction: ent-isokaurene (MNXM2822) + 2 Reduced flavin (MNXM728242) + 2 O2 (MNXM735438) = 2 Flavin (MNXM729101) + ent-isokaurene-2beta,3beta-diol (MNXM746153) + 2 H2O (WATER)
Not balanced or not checked.
Compounds:
- ent-isokaurene (MNXM2822; chebi:50783), C20H32, charge 0, SMILES CC1=C[C@@]23CC[C@@H]4C(C)(C)CCC[C@@]4(C)[C@@H]2CC[C@@H]1C3
- Reduced flavin (MNXM728242; seedM:cpd21035), C12H11N4O2*, charge 0, SMILES [*]N1C2=CC(C)=C(C)C=C2NC2C(=O)NC(=O)N=C21
- O2 (MNXM735438; chebi:15379), O2, charge 0, SMILES O=O
- Flavin (MNXM729101; seedM:cpd11630), C12H9N4O2*, charge 0, SMILES [*]N1C2=CC(C)=C(C)C=C2N=C2C(=O)NC(=O)N=C21
- ent-isokaurene-2beta,3beta-diol (MNXM746153; chebi:140275), C20H32O2, charge 0, SMILES CC1=C[C@@]23CC[C@@H]4C(C)(C)[C@H](O)[C@H](O)C[C@@]4(C)[C@@H]2CC[C@@H]1C3
- H2O (WATER; mnx:WATER), H2O, charge 0, SMILES [H]O[H]
EC numbers: 1.14.14.76 (ent-isokaurene C2/C3-hydroxylase)

The same reaction in each source database:
- ModelSEED rxn42191: 2 O2 + 2 Reduced flavin + ent-Isokaurene = 2 H2O + 2 H+ + 2 Flavin + ent-isokaurene-2beta,3beta-diol
